Category: ligand
Organism: Homo sapiens
Source: iTALK, mainclass

Members (714):
- 2, A2M, AANAT, ACE, ADAM10, ADAM12, ADAM15, ADAM17, ADAM2, ADAM23, ADAM28, ADAM9, ADCYAP1, ADIPOQ, ADM, ADM2, AFDN, AGRN, AGRP, AGT, AHSG, ALB, ALOX5AP, AMELX, AMELY, AMH, ANGPT1, ANGPT2, ANGPT4, ANGPTL1, ANGPTL2, ANGPTL3, ANGPTL4, ANKRD13C-DT, ANOS1, ANXA1, APLN, APOB, APOC3, APOD, APOE, APP, AREG, ARF1, ARTN, ASIP, AVP, AZGP1, B2M, BCAN
- BDNF, BGN, BMP10, BMP15, BMP2, BMP3, BMP4, BMP5, BMP6, BMP7, BMP8B, BST1, BTC, BTLA, C1QA, C1QB, C1QTNF1, C1QTNF5, C3, C4A, C4B, C4BPA, C5, C6orf15, CALCA, CALCB, CALM1, CALM2, CALM3, CALR, CAMP, CCK, CCL1, CCL11, CCL13, CCL14, CCL15, CCL16, CCL17, CCL18, CCL19, CCL2, CCL20, CCL21, CCL22, CCL23, CCL24, CCL25, CCL26, CCL27
- CCL28, CCL3, CCL3L1, CCL4, CCL5, CCL7, CCL8, CCN1, CCN2, CCN3, CD14, CD24, CD274, CD34, CD40LG, CD55, CD5L, CD70, CD80, CD86, CDH1, CEL, CELA3B, CFAP276, CFH, CGA, CGB8, CGN, CHAD, CLCF1, CLEC11A, CLEC3A, CNTF, CNTN2, CNTN4, COL11A1, COL14A1, COL18A1, COL1A1, COL1A2, COL2A1, COL3A1, COL4A1, COL4A2, COL4A3, COL4A4, COL4A5, COL4A6, COL5A1, COL5A2
- COL5A3, COL6A1, COL6A2, COL6A3, COL7A1, COL8A1, COL9A1, COL9A2, COL9A3, COLQ, CORT, CP, CPAMD8, CRH, CRIPTO, CRP, CSF1, CSF2, CSF3, CSH1, CSH2, CSHL1, CTF1, CTHRC1, CUBN, CX3CL1, CXCL1, CXCL10, CXCL11, CXCL12, CXCL13, CXCL16, CXCL2, CXCL3, CXCL5, CXCL6, CXCL8, CXCL9, DCN, DEFB1, DEFB103B, DEFB4A, DHH, DKK1, DKK2, DLK1, DLK2, DLL1, DLL3, DLL4
- DSCAM, DUSP18, EBI3, ECM1, EDA, EDIL3, EDN1, EDN2, EDN3, EFEMP1, EFEMP2, EFNA1, EFNA2, EFNA3, EFNA4, EFNA5, EFNB1, EFNB2, EFNB3, EGF, EGFL8, EPGN, EPO, EREG, EXOC3-AS1, F10, F11, F12, F13A1, F2, F7, F8, F9, FARP2, FASLG, FAT4, FBLN1, FBLN2, FBN1, FCN2, FGA, FGB, FGF1, FGF10, FGF11, FGF12, FGF13, FGF14, FGF16, FGF17
- FGF18, FGF19, FGF2, FGF20, FGF21, FGF22, FGF23, FGF3, FGF4, FGF5, FGF6, FGF7, FGF8, FGF9, FGG, FGL1, FIRRM, FLT3LG, FN1, FSHB, FST, GAD1, GAL, GALP, GAS6, GAST, GCG, GDF10, GDF11, GDF2, GDF5, GDF6, GDF7, GDF9, GDNF, GH1, GH2, GHRH, GHRL, GIP, GNAI2, GNAS, GNB3, GNRH1, GNRH2, GPC3, GPHA2, GPI, GREM1, GRP
- GSTP1, GUCA2A, GUCA2B, GZMB, HAS2, HBEGF, HCRT, HDC, HEBP1, HGF, HHIPL2, HLA-A, HLA-B, HLA-C, HLA-DRB1, HLA-E, HLA-G, HMGB1, HP, HRAS, HRG, HSP90AA1, HSP90B1, HSPA1A, HSPG2, IAPP, IBSP, ICAM1, ICAM2, ICAM3, ICAM4, ICAM5, ICOSLG, IFNA10, IFNA13, IFNA14, IFNA16, IFNA17, IFNA2, IFNA21, IFNA4, IFNA5, IFNA6, IFNA7, IFNA8, IFNB1, IFNG, IFNL1, IFNL2, IFNL3
- IFNW1, IGF1, IGF2, IGFBP4, IGFL1, IGFL2, IGFL3, IHH, IL10, IL11, IL12A, IL12B, IL13, IL15, IL16, IL17A, IL17B, IL17F, IL18, IL19, IL1A, IL1B, IL1F10, IL1RN, IL2, IL20, IL21, IL22, IL23A, IL24, IL25, IL26, IL27, IL3, IL31, IL34, IL4, IL5, IL6, IL7, IL9, INHA, INHBA, INHBB, INHBC, INHBE, INS, INSL3, INSL5, ITGB3BP
- ITIH2, JAG1, JAG2, KISS1, KITLG, KLK3, KNG1, KRTAP4-12, L1CAM, LACRT, LAMA1, LAMA2, LAMA3, LAMA4, LAMA5, LAMB1, LAMB2, LAMB3, LAMC1, LAMC2, LAMC3, LCN1, LCN2, LEFTY2, LEP, LGALS3BP, LGALS9, LHB, LIF, LIN7C, LIPC, LIPH, LPA, LPL, LRP1B, LRPAP1, LTA, LTB, LTBP1, LTBP3, LTF, LY6G5C, LY86, LYPD3, LYZ, MADCAM1, MATN1, MBL2, MDK, MELTF
- MEPE, MFAP2, MFAP5, MFGE8, MFNG, MIA, MLN, MMP1, MMP12, MMP13, MMP2, MMP7, MMP9, MST1, MSTN, MUC2, MUC7, MYOC, NAMPT, NCAM1, NCAN, NCR3LG1, NDP, NGF, NID1, NID2, NLGN1, NLGN2, NLGN3, NMB, NMS, NMU, NODAL, NPB, NPFF, NPNT, NPPA, NPPB, NPPC, NPS, NPVF, NPW, NPY, NRG1, NRG2, NRG3, NRG4, NRTN, NTF3, NTF4
- NTN1, NTN3, NTN4, NTNG1, NTNG2, NTS, NUCB2, NXPH1, NXPH2, NXPH3, OBP2A, OLAH, OLFM2, OMG, ORM1, OSM, OSTN, OXT, P4HB, PAPLN, PCSK9, PDAP1, PDCD1LG2, PDGFA, PDGFB, PDGFC, PDGFD, PDX1, PDYN, PENK, PF4, PGF, PI3, PIGF, PIK3CD-AS1, PIP, PKM, PLA2G10, PLAT, PLAU, PLG, PLTP, PLXNA1, PMCH, PNOC, PODXL, PODXL2, POMC, PON2, PPBP
- PPY, PRL, PRLH, PRND, PROC, PROK1, PROK2, PROS1, PRSS23, PSAP, PSEN1, PSPN, PTDSS1, PTGS2, PTH, PTH2, PTHLH, PTMA, PTN, PYY, QDPR, QRFP, RAET1E, RARRES2, RBP3, RBP4, RELN, REN, RGMA, RGMB, RIMS1, RIMS2, RLN1, RLN2, RLN3, RNASE2, RPH3A, RPS19, RSPO1, RSPO2, RSPO3, RSPO4, RTN4, S100A8, S100A9, SAA1, SCGB1A1, SCGB3A1, SCGB3A2, SCT
- SELPLG, SEMA3A, SEMA3B, SEMA3C, SEMA3D, SEMA3E, SEMA3F, SEMA3G, SEMA4A, SEMA4B, SEMA4C, SEMA4D, SEMA4F, SEMA4G, SEMA5A, SEMA6A, SEMA6D, SEMA7A, SERPINA1, SERPINA7, SERPINC1, SERPINE1, SERPINE2, SERPING1, SFRP1, SFTPA1, SFTPA2, SFTPD, SHANK1, SHBG, SHH, SLIT1, SLIT2, SLIT3, SLPI, SORBS1, SOST, SPINK1, SPINT1, SPON2, SPP1, SST, SYTL3, TAC1, TAC3, TAC4, TCN2, TCTN1, TF, TFPI
- TG, TGFA, TGFB1, TGFB2, TGFB3, TGM2, THBS1, THBS2, THPO, TIMP1, TIMP2, TIMP3, TNC, TNF, TNFRSF14, TNFRSF4, TNFSF10, TNFSF11, TNFSF12, TNFSF13, TNFSF13B, TNFSF14, TNFSF15, TNFSF18, TNFSF4, TNFSF8, TNFSF9, TPH1, TRH, TSHB, TSLP, UBA52, UCN, UCN2, UCN3, ULBP2, UTS2, UTS2B, VASP, VCAM1, VCAN, VEGFA, VEGFB, VEGFC, VEGFD, VIM, VIP, VTN, VWF, WNT1
- WNT11, WNT16, WNT2, WNT3, WNT3A, WNT4, WNT5A, WNT7A, WNT7B, XCL1, XCL2, YARS1, ZG16B, ZP3